Organism: Pseudomonas paraeruginosa (strain DSM 24068 / PA7) (Pseudomonas aeruginosa (strain PA7))

Sub-pathway: L-arginine from L-ornithine and carbamoyl phosphate
Step 2 of 3: Argininosuccinate synthase, gene argG (PSPA7_1622), UniProt A6V1S1, EC 6.3.4.5
  L-citrulline + L-aspartate + ATP = 2-(N(omega)-L-arginino)succinate + AMP + diphosphate + H(+) [RHEA:10932]
  Location: Cytoplasm
  Evidence for the pathway: by sequence model
Step 3 of 3: Argininosuccinate lyase, gene argH (PSPA7_6009), UniProt A6VE40, EC 4.3.2.1
  2-(N(omega)-L-arginino)succinate = fumarate + L-arginine [RHEA:24020]
  Location: Cytoplasm
  Evidence for the pathway: by sequence model

Sub-pathway: N(2)-acetyl-L-ornithine from L-glutamate
Step 1 of 4: Amino-acid acetyltransferase, gene argA (PSPA7_5949), UniProt A6VDY0, EC 2.3.1.1
  L-glutamate + acetyl-CoA = N-acetyl-L-glutamate + CoA + H(+) [RHEA:24292]
  Location: Cytoplasm
  Evidence for the pathway: by sequence model
Step 2 of 4: Acetylglutamate kinase, gene argB (PSPA7_6099), UniProt A6VED0, EC 2.7.2.8
  N-acetyl-L-glutamate + ATP = N-acetyl-L-glutamyl 5-phosphate + ADP [RHEA:14629]
  Location: Cytoplasm
  Function: Catalyzes the ATP-dependent phosphorylation of N-acetyl-L-glutamate.
  Evidence for the pathway: by sequence model
Step 3 of 4: N-acetyl-gamma-glutamyl-phosphate reductase, gene argC (PSPA7_0803), UniProt A6UZG3, EC 1.2.1.38
  N-acetyl-L-glutamate 5-semialdehyde + phosphate + NADP(+) = N-acetyl-L-glutamyl 5-phosphate + NADPH + H(+) [RHEA:21588]
  Location: Cytoplasm
  Function: Catalyzes the NADPH-dependent reduction of N-acetyl-5-glutamyl phosphate to yield N-acetyl-L-glutamate 5-semialdehyde.
  Evidence for the pathway: by sequence model

Pathway: L-arginine biosynthesis (amino-acid biosynthesis) in Pseudomonas paraeruginosa (strain DSM 24068 / PA7) (Pseudomonas aeruginosa (strain PA7)).
